Ncoa3 (MGI:MGI:1276535)
GO-CAM causal activity model. Organism: Mus musculus.

Annotated activities:
- Ncoa3 has DNA-binding transcription activator activity, RNA polymerase II-specific [PMID 22977234]
- Ncoa3 has chromatin binding; input Mc2r [PMID 16109736]
- Ncoa3 acts causally upstream of or within regulation of stem cell proliferation [PMID 22977234]
- Ncoa3 acts causally upstream of or within mammary gland branching involved in thelarche [PMID 11015591]
- Ncoa3 acts causally upstream of or within labyrinthine layer morphogenesis [PMID 20685850]
- Ncoa3 acts causally upstream of or within regulation of stem cell population maintenance [PMID 22977234]
- Ncoa3 acts causally upstream of or within regulation of stem cell division [PMID 22977234]
- Ncoa3 acts causally upstream of or within negative regulation of stem cell differentiation [PMID 22977234]
- Ncoa3 acts causally upstream of or within positive regulation of gene expression [PMID 22977234]
- Ncoa3 acts causally upstream of or within multicellular organism growth [PMID 10823921]
- Ncoa3 has protein binding; input Crebbp [PMID 11823864]
- Ncoa3 has transcription coactivator activity [PMID 22977234]
Other statements:
- Ncoa3 (located in nucleus) [PMID 11555636]
- Ncoa3 (part of RNA polymerase II transcription regulator complex) [PMID 22977234]